MNXR204977: reaction in the MetaNetX namespace

Reaction: Ganglioside GM2 (d18:1/12:0) (MNXM1371871) [side 1] = Ganglioside GM2 (d18:1/12:0) (MNXM1371871) [side 2]
Mass and charge balanced. Transport between compartments.
Compounds:
- Ganglioside GM2 (d18:1/12:0) (MNXM1371871; chebi:177482), C61H109N3O26, charge 0, SMILES CCCCCCCCCCCCC/C=C/[C@@H](O)[C@H](CO[C@@H]1O[C@H](CO)[C@@H](O[C@@H]2O[C@H](CO)[C@H](O[C@@H]3O[C@H](CO)[C@H](O)[C@H](O)[C@H]3NC(C)=O)[C@H](O[C@]3(C(=O)O)C[C@H](O)[C@@H](NC(C)=O)C([C@H](O)[C@H](O)CO)O3)[C@H]2O)[C@H](O)[C@H]1O)NC(=O)CCCCCCCCCCC

The same reaction in each source database:
- VMH GM2tg: N-acetyl-beta-D-galactosaminyl-(1->4)-[alpha-N-acetylneuraminosyl-(2->3)]-beta-D-galactosyl-beta-D-glucosyl-(11)-ceramide ani...  [extracellular] => N-acetyl-beta-D-galactosaminyl-(1->4)-[alpha-N-acetylneuraminosyl-(2->3)]-beta-D-galactosyl-beta-D-glucosyl-(11)-ceramide ani...  [Golgi]
- VMH GM2tl: N-acetyl-beta-D-galactosaminyl-(1->4)-[alpha-N-acetylneuraminosyl-(2->3)]-beta-D-galactosyl-beta-D-glucosyl-(11)-ceramide ani...  [extracellular] => N-acetyl-beta-D-galactosaminyl-(1->4)-[alpha-N-acetylneuraminosyl-(2->3)]-beta-D-galactosyl-beta-D-glucosyl-(11)-ceramide ani...  [lysosome]
